N-Adpt (cpd17935) in ModelSEED biochemistry

formula C6H10NO5P, charge -2; SMILES CC(=O)N[C@@H](CC[PH](=O)[O-])C(=O)[O-]; InChIKey VMEBCHDZEJWXIU-YFKPBYRVSA-L

Synonyms: N-acetyldemethyl-L-phosphinothricin; N-acetyldemethylphosphinothricin; AcDMPT; N-Acetyldemethylphosphinothricin; N-acetyl demethylphosphinothricin; N-acetyl-demethyl-L-phosphinothricin

KEGG C17949; MetaCyc CPD-11746; ChEBI 86401

Formed in:
- Acetyl-CoA + Demethylphosphinothricin <=> CoA + H+ + N-Adpt (rxn14043, EC 2.3.1.-, 2.3.1.183)
- PPi + N-acetyldemethylphosphinothricin adenylate => ATP + H+ + N-Adpt (rxn44823)
Consumed in:
- H2O + 3 ATP + 2 L-Alanine + N-Adpt <=> 3 PPi + 3 AMP + 3 H+ + N-Acetyldemethylphosphinothricin tripeptide (rxn13979)
- S-Adenosyl-L-methionine + e- + Methylcobalamin + N-Adpt <=> L-Methionine + Vitamin B12r + 5'-Deoxyadenosine + N-Acetylphinothricin (rxn14047)
- 2 L-Alanine + N-Adpt <=> 2 H2O + N-acetyl-demethyl-PTT (rxn21149)
- 2 S-Adenosyl-L-methionine + N-Adpt + Donor-H2 <=> S-Adenosyl-homocysteine + L-Methionine + 2 H+ + 5'-Deoxyadenosine + N-Acetylphinothricin + Acceptor (rxn43220, EC 2.1.1.326)
- 2 S-Adenosyl-L-methionine + N-Adpt + Donor-H2 <=> S-Adenosyl-homocysteine + L-Methionine + 5'-Deoxyadenosine + N-Acetylphinothricin + Sulfur-Acceptors (rxn52750)